Complex: SREBP-SCAP transcription regulator complex
Organism: Schizosaccharomyces pombe 972h-
Complex Portal accession: CPX-25718
Assembly: Heterooctamer

scp1 binds and stabilizes full-length sre1 in the endoplasmic reticulum (ER). Under conditions of low sterols or low oxygen, the complex translocates from the ER to the Golgi where sre1 is proteolytically cleaved and freed from the membrane to act as a master regulator of cellular lipid homeostasis which plays a critical role in the cells adaptation to hypoxia.

Properties: sre1 forms a dimer of dimers, this appears to have an additional stabilizing role. Each sre1 C-terminal domain binds to one scp1 WD40 domain through an Arg/Lys-enriched surface area.

Gene Ontology: SREBP-SCAP complex (GO:0032936); Golgi membrane (GO:0000139); cytoplasmic side of endoplasmic reticulum membrane (GO:0098554); regulation of transcription by RNA polymerase II (GO:0006357)

Components:
scp1 (Sterol regulatory element-binding protein cleavage-activating protein, UniProt O43043), 4 copies
sre1 (Sterol regulatory element-binding protein 1, UniProt Q9UUD1), 4 copies

EMDB maps: EMD-9537
Evidence: physical interaction evidence used in manual assertion (ECO:0000353); wwpdb:5GRS
References: PMID 15797383, PMID 16537923, PMID 27811944